1D-chiro-Inositol
KEGG compound C19891
Also called: 1,2,4/3,5,6-Cyclohexane-1,2,3,4,5,6-hexol; (+)-Inositol

## Properties
  Formula: C6H12O6
  Exact mass: 180.0634
  Mol weight: 180.16

## Reactions
  1D-chiro-Inositol + NAD+ <=> 1-Keto-D-chiro-inositol + NADH + H+ (R09951, EC 1.1.1.369)

## Pathways
  Inositol phosphate metabolism (map00562)
  Metabolic pathways (map01100)
  Microbial metabolism in diverse environments (map01120)

## Cross-references
  CAS: 643-12-9
  PubChem: 135626357
  PDB-CCD: CBU[PDBj]
